Organism: Pseudomonas aeruginosa PAO1
Location: Cytoplasmic
General function: oxidation-reduction process, metabolic process
Specific function: oxidoreductase activity, oxidoreductase activity, acting on the aldehyde or oxo group of donors, NAD or NADP as acceptor

Reactions
2-Me-Branched-234-Sat-FALD + NAD+ + Water => 2-Me-Branched-234-Sat-FA + NADH + Hydrogen ion
Odd-Straight-Chain-234-Sat-FALD + NAD+ + Water => Odd-Straight-Chain-234-Sat-FA + NADH + Hydrogen ion
Aldehydes + NAD+ + Water => Carboxylates + NADH + Hydrogen ion
Aldehydes + NADP+ + Water => Carboxylates + NADPH + Hydrogen ion

Gene Ontology
Function: oxidoreductase activity; oxidoreductase activity, acting on the aldehyde or oxo group of donors, NAD or NADP as acceptor
Process: oxidation-reduction process; metabolic process

Protein: probable aldehyde dehydrogenase (PA2125)